Organism: Rattus norvegicus
Source: CORUM 5.0

Subunits:
1. Adora2a
2. Drd2
3. Grm5

Complex: Adora2a-Drd2-Grm5 complex